Mismatch repair (eco03430)

Organism: Escherichia coli K-12 MG1655
Source: ECMDB

Proteins
DNA adenine methylase (dam, b3387, P0AEE8); DNA mismatch repair protein MutH (mutH, b2831, P06722); DNA mismatch repair protein MutL (mutL, b4170, P23367); DNA mismatch repair protein MutS (mutS, b2733, P23909); Exodeoxyribonuclease 10 (exoX, b1844, P0AEK0); Exodeoxyribonuclease 7 large subunit (xseA, b2509, P04994); Exodeoxyribonuclease I (sbcB, b2011, P04995)

Metabolites
S-Adenosylhomocysteine; S-Adenosylmethionine